# Prmt1, protein arginine methyltransferase 1 (Rattus norvegicus)

Lipid-related gene in the LIPID MAPS Proteome Database (LMP012677). Gene ID 60421. UniProt Q63009.

Synonyms: Hrmt1l2;
Alternate names: protein arginine N-methyltransferase 1; histone-arginine N-methyltransferase PRMT1; heterogeneous nuclear ribonucleoproteins methyltransferase-like 2;
Map Location: 1q22
EC Number: 2.1.1.-
Summary: catalyzes protein methyltransferase modification of arginine residues [RGD, Feb 2006]
Catalytic Activity: S-adenosyl-L-methionine + arginine-[histone] = S-adenosyl-L-homocysteine + N(omega)-methyl-arginine-[histone].
Function: Arginine methyltransferase that methylates (mono and asymmetric dimethylation) the guanidino nitrogens of arginyl residues present in proteins such as ESR1, histone H2, H3 and H4, PIAS1, HNRNPA1, HNRNPD, NFATC2IP, SUPT5H, TAF15 and EWS. Constitutes the main enzyme that mediates monomethylation and asymmetric dimethylation of histone H4 'Arg-4' (H4R3me1 and H4R3me2a, respectively), a specific tag for epigenetic transcriptional activation. Together with dimethylated PIAS1, represses STAT1 transcriptional activity, in the late phase of interferon gamma (IFN-gamma) signaling. May be involved in the regulation of TAF15 transcriptional activity, act as an activator of estrogen receptor (ER)-mediated transactivation, play a key role in neurite outgrowth and act as a negative regulator of megakaryocytic differentiation, by modulating p38 MAPK pathway. {ECO:0000269 PubMed:12737817, ECO:0000269 PubMed:15837430, ECO:0000269 PubMed:18492485}.
Similarity: Belongs to the class I-like SAM-binding methyltransferase superfamily. Protein arginine N- methyltransferase family
Similarity: Contains 1 SAM-dependent MTase PRMT-type domain
Subcellular Location: Nucleus . Nucleus, nucleoplasm {ECO:0000250}. Cytoplasm, cytosol . Note=Mostly found in the cytoplasm. Colocalizes with CHTOP within the nucleus. Low levels detected also in the chromatin fraction (By similarity)
Subunit: Homodimer and heterodimer with PRMT8. The dimer can then associate to form a homohexamer. Interacts with NFATC2IP. Interacts with ILF3 and SUPT5H. Interacts with FOXO1; the interaction methylates FOXO1, retaining it in the nucleus and increasing its transcriptional activity. Methylation of FOXO1 is increased with oxidative stress. Interacts with CHTOP; the interaction methylates CHTOP, enabling its interaction with the 5FMC complex (By similarity). Interacts with BTG1, BTG2 and IFNAR1. {ECO:0000250, ECO:0000269 PubMed:12737817, ECO:0000269 PubMed:8663146}.
Tissue Specificity: Ubiquitous.
KEGG pathways: FoxO signaling pathway
Reactome pathways: Chromatin modifying enzymes; Chromatin organization; RMTs methylate histone arginines
GO function: S-adenosylmethionine-dependent methyltransferase activity (TAS); [cytochrome c]-arginine N-methyltransferase activity (IDA); histone methyltransferase activity (H4-R3 specific) (ISS); histone-arginine N-methyltransferase activity (IDA); identical protein binding (IPI); protein methyltransferase activity (IDA); protein-arginine N-methyltransferase activity (IDA); protein-arginine omega-N asymmetric methyltransferase activity (IDA); protein-arginine omega-N monomethyltransferase activity (IDA); snoRNP binding (IDA)
GO process: histone H4-R3 methylation (ISS); negative regulation of megakaryocyte differentiation (ISS); peptidyl-arginine methylation (IDA); peptidyl-arginine methylation, to asymmetrical-dimethyl arginine (IDA); peptidyl-arginine omega-N-methylation (IDA); protein methylation (IDA); regulation of transcription, DNA-templated (IBA)
GO component: cytosol (IDA); nucleus (IDA); protein complex (IDA)
Domains: Methyltransferase domain; Protein arginine N-methyltransferase; S-adenosyl-L-methionine-dependent methyltransferase